ZNF318
Organism: Homo sapiens
Identifier: Q5VUA4
Protein name: Zinc finger protein 318

Regulation collected from pathway and interaction resources:
1. ATM (Serine-protein kinase ATM) acts on ZNF318 [SPIKE; PMID 17525332]
2. ATR (Serine/threonine-protein kinase ATR) acts on ZNF318 [SPIKE; PMID 18077418]
3. HDAC2 (Histone deacetylase 2) activates ZNF318 [SIGNOR; PMID 16469430]
4. FOXP3 (Forkhead box protein P3) regulates transcription of ZNF318 [HTRIdb; PMID 20554955]

Intercellular roles and location: intracellular
NetPath pathways: Androgen receptor (AR)